Caption: Proposed mechanisms by which dietary NO3− influences muscle contractile function in humans. After ingestion, NO3− is converted to NO2− by bacterial nitroreductases in the oral cavity and endogenous nitroreductases (e.g., xanthine oxidoreductase) in muscle itself. This increase in NO2− in turn leads to enhanced production of the free radical NO. Elevated NO bioavailability then results in multiple effects, as shown in the figure. These include nitrosylation of the sarcroendoplasmic reticululm RyR, which increases Ca2+ release by “locking” this channel in the open configuration. The subsequent increase in free intracellular [Ca2+]i contributes to the improvements in twitch force (Ftw), rate of force development (dF/dt), estimated maximal shortening velocity (Vmax), and maximal power (Pmax) of muscle that have been observed after dietary NO3− intake. Simultaneously, however, the increase in [Ca2+]i also results in activation of skeletal muscle myosin light chain kinase (skMLCK) via the Ca2+-CaM pathway and hence an increase in myosin regulatory light chain phosphorylation (pRLC). This results in greater Ca2+ sensitivity of the contractile apparatus, thereby also contributing to the increases in Ftw, dF/dt, Vmax, and Pmax. Paralleling these events, the increase in NO also results in activation of sGC and hence an increase in cGMP production. This increase in cGMP stimulates PKG activity, which in turn enhances regulatory light chain phosphorylation and hence Ca2+ sensitivity, thus improving muscle contractile function. Finally, also shown are the effects of increased NO on TropI, on the myosin heavy chain, and on the SERCA. An increase in NO can enhance nitrosylation of TropI in fast-twitch (but not slow-twitch) fibers, but this inhibits (lines) Ca2+ sensitivity, which is the opposite of what has been observed after dietary NO3− supplementation. Similarly, elevation in NO could increase nitrosylation of myosin, but this would diminish, not enhance, muscle contractile function. Elevated NO also can inhibit SERCA directly, but this would also tend to diminish muscle function, by slowing the rate of relaxation and resulting in eventual depletion of sarcoplasmic reticulum Ca2+ stores. Thus, these other potential effects of NO cannot explain the dietary NO3−-induced improvements in contractility that have been found repeatedly. cGMP, cyclic guanosine monophosphate; NO, nitric oxide; NO2−, nitrite; NO3−, nitrate; PKG, protein kinase G; RyR, ryanodine receptor; SERCA, sarcoendoplasmic reticulum Ca2+ ATPase; sGC, soluble guanyl cyclase.
Paper: Dietary Nitrate Enhances the Contractile Properties of Human Skeletal Muscle. Andrew R. Coggan, et al. Exerc Sport Sci Rev. 2018 Oct;46(4):254-261. PMC6138552, F1
Pathway figure: Proposed mechanisms by which dietary NO3− influences muscle contractile function in humans
